Ortholog: heme exporter protein A
KEGG ortholog K02193
Symbol: ccmA
EC: 7.6.2.5

[Pathways]
ABC transporters (map02010)

[Functional classification]
KEGG Orthology (KO) > Brite Hierarchies > Protein families: signaling and cellular processes > Transporters
Enzymes > 7. Translocases > 7.6  Catalysing the translocation of other compounds > 7.6.2  Linked to the hydrolysis of a nucleoside triphosphate > 7.6.2.5  ABC-type heme transporter
Transporters > ABC transporters, prokaryotic type > ABC-2 type and other transporters > Heme transporter

[Genes in model organisms]
Escherichia coli K-12 MG1655: ccmA
Pseudomonas aeruginosa PAO1: ccmA

[Cross-references]
COG: COG4133
GO: 0015439
TC: 3.A.1.107

[References]
Thony-Meyer L et al. Escherichia coli genes required for cytochrome c maturation. J Bacteriol 177:4321-6 (1995) PMID:7635817
